ArsR methyltransferase fusion (SEED subsystem)

Functional roles, each with the reactions it catalyses.

Adenosylhomocysteinase (EC 3.3.1.1)
  rxn00141: H2O + S-Adenosyl-homocysteine <=> Homocysteine + Adenosine
5-methyltetrahydrofolate--homocysteine methyltransferase (EC 2.1.1.13)
  rxn00693: Homocysteine + 5-Methyltetrahydrofolate => L-Methionine + Tetrahydrofolate
S-adenosylmethionine synthetase (EC 2.5.1.6)
  rxn00126: H2O + ATP + L-Methionine => Phosphate + PPi + S-Adenosyl-L-methionine
5,10-methylenetetrahydrofolate reductase (EC 1.5.1.20)
  rxn00910: NADP + 5-Methyltetrahydrofolate <=> NADPH + H+ + 5-10-Methylenetetrahydrofolate
  rxn04954: NAD + 5-Methyltetrahydrofolate <=> NADH + H+ + 5-10-Methylenetetrahydrofolate
Homoserine O-acetyltransferase (EC 2.3.1.31)
  rxn01303: Acetyl-CoA + L-Homoserine => CoA + O-Acetyl-L-homoserine

Class: Experimental Subsystems